# 5-hydroxytryptamine receptor 4 (HTR4, UniProt Q13639)

Organism: Homo sapiens

## Function
This is one of the several different receptors for 5- hydroxytryptamine (serotonin), a biogenic hormone that functions as a neurotransmitter, a hormone, and a mitogen. The activity of this receptor is mediated by G proteins that stimulate adenylate cyclase

## Reactions it takes part in
5-hydroxytryptamine receptor 4 + Guanosine triphosphate => 5-hydroxytryptamine receptor 4 + Guanosine diphosphate + Guanine nucleotide-binding protein gamma-beta + Guanine nucleotide-binding protein alpha; catalysed by Guanine nucleotide-binding protein alpha-beta-gamma